selp (ZFIN:ZDB-GENE-110107-2)
GO-CAM causal activity model. Organism: Danio rerio.

Annotated activities:
- selp acts causally upstream of or within hemopoiesis [PMID 25931248]
- selp acts causally upstream of or within hematopoietic stem cell migration [PMID 25931248]
- selp acts causally upstream of or within hematopoietic stem cell migration to bone marrow [PMID 25931248]